MNXR165973: D-glucosamine 6-phosphate 4-epimerase

Reaction: alpha-D-glucosamine 6-phosphate (MNXM1104065) = D-galactosamine 6-phosphate (MNXM5116)
Mass and charge balanced.
Compounds:
- alpha-D-glucosamine 6-phosphate (MNXM1104065; chebi:75989), C6H13NO8P, charge -1, SMILES [NH3+][C@@H]1[C@@H](O)[C@H](O)[C@@H](COP(=O)([O-])[O-])O[C@@H]1O
- D-galactosamine 6-phosphate (MNXM5116; chebi:71674), C6H13NO8P, charge -1, SMILES [NH3+][C@H]1C(O)O[C@H](COP(=O)([O-])[O-])[C@H](O)[C@@H]1O
EC numbers: 5.1.3.42 (D-glucosamine-6-phosphate 4-epimerase); 5.1.3.t

The same reaction in each source database:
- KEGG R12220 (D-glucosamine 6-phosphate 4-epimerase): D-Glucosamine 6-phosphate <=> D-Galactosamine 6-phosphate
- MetaCyc RXN-19878: D-glucosamine 6-phosphate <=> D-galactosamine 6-phosphate
- Rhea 18789: D-glucosamine 6-phosphate = D-galactosamine 6-phosphate
- ModelSEED rxn47299: D-Glucosamine phosphate = D-Galactosamine 6-phosphate
